Reconstructing the maize leaf regulatory network using ChIP-seq data of 104 transcription factors
Reconstructing the maize leaf regulatory network using ChIP-seq data of 104 transcription factors. Xiaoyu Tu, et al. Nat Commun. 2020;11:5089. PMC7547689, Fig. 5

a The chlorophyll biosynthesis pathway. The genes encoding key enzymes for each step are shown below the arrow. The widths of the edge between TF and gene represent regulatory potential based on the TIP model. The 104 TF nodes are represented as circles and grouped into 7 modules, with size proportional to the sum of the regulatory potential. b The maize photosynthetic carbon pathway. Key genes encoding enzymes responsible for CO2 fixation and transport between mesophyll and bundle sheath cells are shown. c Heatmap showing the expression gradient of core C4 photosynthesis genes in four leaf sections from base to tip, as well as their mesophyll and bundle sheath cell-specific expression patterns. d Pale-green leaf and seedling lethal phenotypes of the COL8 CRISPR/Cas9 mutant. e Cell-type specific H3K27me3 in core C4 gene loci. MC mesophyll cells, BS bundle sheath cells. Source data underlying Fig. are provided in a Source Data file.

Candidate Homo sapiens genes, from OCR of the figure and alias matching: PGBD2, UROD, PARP1, PGBD1, CPO, ALAD, ARFIP2, UROS, CA1, PAEP, XCL1
